Streptozocin (part 7 of 25)
Rattus norvegicus, Comparative Toxicogenomics Database, MeSH D013311

- piperlongumine inhibits the reaction [Streptozocin results in increased expression of IL6 protein] (PMID 33724628)
- Plant Extracts inhibits the reaction [[Streptozocin co-treated with Dietary Fats] results in increased expression of IL6 protein] (PMID 34922902)
- [Propolis co-treated with Streptozocin co-treated with Chlorpyrifos] results in increased secretion of IL6 protein (PMID 31400774)
- [Propolis co-treated with Streptozocin] results in increased secretion of IL6 protein (PMID 31400774)
- Propolis inhibits the reaction [[Streptozocin co-treated with Chlorpyrifos] results in increased secretion of IL6 protein] (PMID 31400774)
- Propolis inhibits the reaction [Streptozocin results in increased secretion of IL6 protein] (PMID 31400774)
- Quercetin inhibits the reaction [[Streptozocin co-treated with Dietary Fats] results in increased expression of IL6 protein] (PMID 34922902)
- Resveratrol inhibits the reaction [[Niacinamide co-treated with Streptozocin] results in increased expression of IL6 protein] (PMID 20307516)
- Resveratrol inhibits the reaction [[Streptozocin co-treated with Niacinamide] results in increased expression of IL6 protein] (PMID 21439372)
- SMe1EC2 promotes the reaction [Streptozocin results in increased expression of IL6 protein] (PMID 18999900)
- [Streptozocin co-treated with Chlorpyrifos] results in increased secretion of IL6 protein (PMID 31400774)
- [Streptozocin co-treated with Dietary Fats] results in increased expression of IL6 protein (PMID 24877639, 26341651, 34922902)
- [Streptozocin co-treated with Niacinamide] results in increased expression of IL6 protein (PMID 21439372)
- [Streptozocin co-treated with Sodium Glutamate] results in increased expression of IL6 protein (PMID 38084638)
- Streptozocin promotes the reaction [[Oxygen deficiency co-treated with Blood Glucose deficiency] results in increased expression of IL6 mRNA] (PMID 30611788)
- Streptozocin promotes the reaction [[Oxygen deficiency co-treated with Blood Glucose deficiency] results in increased expression of IL6 protein] (PMID 30611788)
- Streptozocin results in increased expression of and results in increased secretion of IL6 protein (PMID 27664441)
- notoginsenoside R1 inhibits the reaction [Streptozocin results in increased activity of ILK protein] (PMID 25503068)
- vanadyl sulfate inhibits the reaction [Streptozocin results in increased expression of IMPA2 mRNA] (PMID 16684804)
- [Berberine co-treated with Streptozocin] results in increased secretion of INS protein (PMID 15066220)
- INS protein inhibits the reaction [Streptozocin results in decreased expression of POMC mRNA] (PMID 20219977)
- INS protein inhibits the reaction [Streptozocin results in decreased expression of SLC2A4 mRNA] (PMID 20219977)
- INS protein inhibits the reaction [Streptozocin results in increased expression of NPY mRNA] (PMID 20219977)
- INS protein promotes the reaction [Streptozocin results in decreased activity of SOD2 protein] (PMID 22940631)
- INS protein promotes the reaction [Streptozocin results in increased expression of PPARG mRNA] (PMID 20219977)
- 4-hydroxyisoleucine inhibits the reaction [Streptozocin results in decreased expression of INS1 protein] (PMID 35072544)
- 4-hydroxyphenylethanol inhibits the reaction [Streptozocin results in decreased expression of INS1 protein] (PMID 25641191)
- 4-methyl-2-((2-methylbenzyl) amino)-1,3-thiazole-5-carboxylic acid inhibits the reaction [Streptozocin results in increased expression of INS1 protein] (PMID 29233026)
- 7-hydroxycoumarin inhibits the reaction [Streptozocin results in decreased expression of INS1 protein] (PMID 36650709)
- Acetates inhibits the reaction [[Streptozocin co-treated with Fructose] results in increased expression of INS1 protein] (PMID 34656705)
- allyl isothiocyanate inhibits the reaction [Streptozocin promotes the reaction [Dietary Fats results in increased expression of INS1 protein]] (PMID 30927557)
- anthranilic acid analog inhibits the reaction [Streptozocin results in decreased expression of INS1 protein] (PMID 28625491)
- asiatic acid inhibits the reaction [Streptozocin results in decreased expression of INS1 protein] (PMID 26286522)
- baicalin inhibits the reaction [Streptozocin results in decreased expression of INS1 protein] (PMID 34414639)
- bisacurone inhibits the reaction [[Dietary Sugars co-treated with Dietary Fats co-treated with Streptozocin] results in decreased expression of INS1 protein] (PMID 36510688)
- Butyric Acid inhibits the reaction [Streptozocin results in decreased expression of INS1 protein] (PMID 24530320)
- carvacrol affects the reaction [Streptozocin results in decreased expression of INS1 protein] (PMID 32153207)
- caryophyllene inhibits the reaction [Streptozocin results in decreased expression of INS1 protein] (PMID 26748309)
- chebulagic acid inhibits the reaction [[Streptozocin co-treated with Dietary Fats] results in decreased expression of INS1 protein] (PMID 34470562)
- Chlorpyrifos inhibits the reaction [Streptozocin results in decreased secretion of INS1 protein] (PMID 31400774)
- citronellol inhibits the reaction [Streptozocin results in decreased expression of INS1 protein] (PMID 26944432)
- corilagin inhibits the reaction [Streptozocin results in increased secretion of INS1 protein] (PMID 30582900)
- costunolide inhibits the reaction [Streptozocin results in decreased secretion of INS1 protein] (PMID 19007766)
- coumarin inhibits the reaction [[Niacinamide co-treated with Streptozocin] results in decreased expression of INS1 protein] (PMID 21630391)
- coumarin inhibits the reaction [[Streptozocin co-treated with Niacinamide] results in increased expression of INS1 protein] (PMID 19647726)
- crocin inhibits the reaction [Streptozocin results in decreased expression of INS1 protein] (PMID 29409856)
- Curcumin inhibits the reaction [Streptozocin results in decreased expression of INS1 protein] (PMID 23267840, 25541178)
- [Dietary Fats co-treated with Streptozocin] results in decreased expression of INS1 protein (PMID 35702883, 36169646)
- [Dietary Fats co-treated with Streptozocin] results in decreased secretion of INS1 protein (PMID 27488359)
- [Dietary Fats co-treated with Streptozocin] results in increased secretion of INS1 protein (PMID 29614383)
- [Dietary Sugars co-treated with Dietary Fats co-treated with Streptozocin] results in decreased expression of INS1 protein (PMID 36510688)
- Diosgenin inhibits the reaction [[Streptozocin co-treated with Dietary Fats] results in decreased expression of INS1 protein] (PMID 24001619)
- Diosgenin inhibits the reaction [Streptozocin results in decreased expression of INS1 protein] (PMID 35305976)
- Estradiol inhibits the reaction [Streptozocin results in decreased secretion of INS1 protein] (PMID 20801139)
- eupafolin inhibits the reaction [[Streptozocin co-treated with Niacinamide] results in increased expression of INS1 protein] (PMID 37566541)
- Ficusin inhibits the reaction [[Streptozocin co-treated with Dietary Fats] results in increased expression of INS1 protein] (PMID 27350165)
- geraniol inhibits the reaction [Streptozocin results in decreased expression of and results in decreased secretion of INS1 protein] (PMID 28330423)
- Gliclazide inhibits the reaction [Streptozocin results in decreased expression of and results in decreased secretion of INS1 protein] (PMID 28330423)
- Gliclazide inhibits the reaction [Streptozocin results in decreased expression of INS1 protein] (PMID 28625491)
- glimepiride inhibits the reaction [Streptozocin results in decreased expression of INS1 protein] (PMID 26721197)
- Glyburide inhibits the reaction [[Dietary Sugars co-treated with Dietary Fats co-treated with Streptozocin] results in decreased expression of INS1 protein] (PMID 36510688)
- Glyburide inhibits the reaction [Streptozocin results in decreased expression of INS1 protein] (PMID 26286522, 26748309)
- Glyburide inhibits the reaction [Streptozocin results in increased expression of INS1 protein] (PMID 30817903)
- Glyburide inhibits the reaction [Streptozocin results in increased secretion of INS1 protein] (PMID 30582900)
- Imatinib Mesylate inhibits the reaction [Streptozocin results in decreased expression of INS1 protein] (PMID 32710900)
- INS1 protein inhibits the reaction [Streptozocin results in decreased expression of SLC1A3 mRNA] (PMID 23267840)
- INS1 protein inhibits the reaction [Streptozocin results in increased expression of MMP2 protein] (PMID 29682576)
- INS1 protein inhibits the reaction [Streptozocin results in increased expression of MMP9 protein] (PMID 29682576)
- isoquercitrin inhibits the reaction [Streptozocin results in increased expression of INS1 protein] (PMID 30817903)
- Lithium Carbonate inhibits the reaction [Streptozocin results in decreased expression of INS1 protein] (PMID 10700396)
- mangiferin inhibits the reaction [Streptozocin results in increased expression of INS1 protein] (PMID 37044004)
- Melatonin affects the reaction [Streptozocin results in decreased expression of INS1 protein] (PMID 32554039)
- Metformin inhibits the reaction [[Streptozocin co-treated with Coconut Oil co-treated with Cholesterol] results in increased expression of INS1 protein] (PMID 31877369)
- Metformin inhibits the reaction [Streptozocin results in decreased expression of INS1 protein] (PMID 35072544, 35414346)
- morin analog inhibits the reaction [[Streptozocin co-treated with Dietary Fats] results in decreased expression of INS1 protein] (PMID 24854284)
- morin inhibits the reaction [Streptozocin results in decreased expression of INS1 protein] (PMID 35414346)
- myricetin inhibits the reaction [[Streptozocin co-treated with Cadmium] results in decreased expression of INS1 protein] (PMID 24923654)
- myrtenal inhibits the reaction [Streptozocin results in decreased expression of INS1 protein] (PMID 27417257)
- nerolidol inhibits the reaction [[Dietary Fats co-treated with Streptozocin] results in decreased expression of INS1 protein] (PMID 36169646)
- [Niacinamide co-treated with Streptozocin] results in decreased expression of INS1 protein (PMID 21630391)
- palbinone inhibits the reaction [Streptozocin results in decreased expression of INS1 protein] (PMID 32202043)
- Phosphocreatine inhibits the reaction [Streptozocin results in decreased secretion of INS1 protein] (PMID 34455488)
- Pioglitazone inhibits the reaction [[Streptozocin co-treated with Dietary Fats] results in increased expression of INS1 protein] (PMID 27350165)
- Pioglitazone inhibits the reaction [Streptozocin results in increased expression of INS1 protein] (PMID 29233026, 37044004)
- [Plant Extracts co-treated with glimepiride] inhibits the reaction [Streptozocin results in decreased expression of INS1 protein] (PMID 26721197)
- Plant Extracts inhibits the reaction [[Dietary Fats co-treated with Streptozocin] results in increased secretion of INS1 protein] (PMID 29614383)
- Plant Extracts inhibits the reaction [[Streptozocin co-treated with Coconut Oil co-treated with Cholesterol] results in increased expression of INS1 protein] (PMID 31877369)
- Plant Extracts inhibits the reaction [Streptozocin results in decreased expression of and results in decreased secretion of INS1 protein] (PMID 26616445)
- Plant Extracts inhibits the reaction [Streptozocin results in decreased expression of INS1 protein] (PMID 25635252, 26721197, 27038876)
- Plant Extracts inhibits the reaction [Streptozocin results in decreased secretion of INS1 protein] (PMID 21799698)
- plumbagin inhibits the reaction [Streptozocin results in decreased expression of INS1 protein] (PMID 22960630)
- Polysaccharides inhibits the reaction [Streptozocin results in decreased expression of and results in decreased secretion of INS1 protein] (PMID 26616445)
- [Propolis co-treated with Chlorpyrifos] inhibits the reaction [Streptozocin results in decreased secretion of INS1 protein] (PMID 31400774)
- [Propolis co-treated with Streptozocin co-treated with Chlorpyrifos] results in decreased secretion of INS1 protein (PMID 31400774)
- [Propolis co-treated with Streptozocin] promotes the reaction [Chlorpyrifos results in decreased expression of INS1 protein] (PMID 31400774)
- [Propolis co-treated with Streptozocin] promotes the reaction [Chlorpyrifos results in decreased secretion of INS1 protein] (PMID 31400774)
- [Propolis co-treated with Streptozocin] results in decreased secretion of INS1 protein (PMID 31400774)
- Propolis inhibits the reaction [[Streptozocin co-treated with Chlorpyrifos] results in decreased secretion of INS1 protein] (PMID 31400774)
- Propolis inhibits the reaction [Streptozocin results in decreased secretion of INS1 protein] (PMID 31400774)
- Quercetin inhibits the reaction [[Streptozocin co-treated with Niacinamide] results in increased expression of INS1 protein] (PMID 37566541)
- repaglinide analog affects the reaction [[Dietary Fats co-treated with Streptozocin] results in decreased expression of INS1 protein] (PMID 35702883)
- repaglinide inhibits the reaction [[Dietary Fats co-treated with Streptozocin] results in decreased expression of INS1 protein] (PMID 35702883)
- Resveratrol inhibits the reaction [[Streptozocin co-treated with Niacinamide] results in decreased expression of INS1 protein] (PMID 25999625)
- rhapontin inhibits the reaction [Streptozocin results in decreased expression of INS1 protein] (PMID 32662907)
- Rosiglitazone promotes the reaction [Streptozocin inhibits the reaction [Dietary Fats results in increased expression of INS1 protein]] (PMID 29441829)
- S-allylcysteine inhibits the reaction [Streptozocin results in decreased secretion of INS1 protein] (PMID 20951120)
- Streptozocin affects the reaction [Chlorpyrifos results in decreased secretion of INS1 protein] (PMID 31400774)
- [Streptozocin co-treated with Cadmium] results in decreased expression of INS1 protein (PMID 24923654)
- [Streptozocin co-treated with Coconut Oil co-treated with Cholesterol] results in increased expression of INS1 protein (PMID 31877369)
- [Streptozocin co-treated with Dietary Fats] results in decreased expression of INS1 protein (PMID 24001619, 24854284, 34470562)
- [Streptozocin co-treated with Dietary Fats] results in increased expression of INS1 protein (PMID 27350165)
- [Streptozocin co-treated with Fructose] results in increased expression of INS1 protein (PMID 34656705)
- [Streptozocin co-treated with Niacinamide] results in decreased expression of INS1 protein (PMID 21382363, 25999625)
- [Streptozocin co-treated with Niacinamide] results in decreased secretion of INS1 protein (PMID 21382363)
- [Streptozocin co-treated with Niacinamide] results in increased expression of INS1 protein (PMID 19647726, 37566541)
- [Streptozocin co-treated with Sodium Glutamate] results in decreased expression of INS1 protein (PMID 38084638)
- Streptozocin inhibits the reaction [Blood Glucose results in increased secretion of INS1 protein] (PMID 16118471)
- Streptozocin inhibits the reaction [Dietary Fats results in increased expression of INS1 protein] (PMID 29441829)
- Streptozocin promotes the reaction [Dietary Fats results in increased expression of INS1 protein] (PMID 30927557)
- Streptozocin results in decreased expression of and results in decreased secretion of INS1 protein (PMID 26616445, 28330423)
- thymoquinone inhibits the reaction [[Streptozocin co-treated with Niacinamide] results in decreased expression of INS1 protein] (PMID 21382363)
- thymoquinone inhibits the reaction [[Streptozocin co-treated with Niacinamide] results in decreased secretion of INS1 protein] (PMID 21382363)
- TRH protein inhibits the reaction [Streptozocin inhibits the reaction [Blood Glucose results in increased secretion of INS1 protein]] (PMID 16118471)
- Tribulus extract inhibits the reaction [Streptozocin results in decreased expression of INS1 protein] (PMID 36627075)
- Warfarin inhibits the reaction [[Dietary Fats co-treated with Streptozocin] results in decreased secretion of INS1 protein] (PMID 27488359)
- Zinc Compounds inhibits the reaction [[Streptozocin co-treated with Dietary Fats] results in decreased expression of INS1 protein] (PMID 24854284)
- asiatic acid inhibits the reaction [Streptozocin results in decreased expression of INSR protein] (PMID 26286522)
- [Dietary Fats co-treated with Streptozocin co-treated with Ovalbumin] results in decreased expression of INSR mRNA (PMID 36547818)
- [Dietary Fats co-treated with Streptozocin co-treated with Ovalbumin] results in decreased expression of INSR protein (PMID 36547818)
- [Dietary Fats co-treated with Streptozocin co-treated with Quercetin] affects the expression of INSR mRNA (PMID 21439094)
- [Dietary Fats co-treated with Streptozocin] results in decreased expression of INSR mRNA (PMID 29614383)
- [Dietary Fats co-treated with Streptozocin] results in decreased expression of INSR protein (PMID 29614383)
- Estradiol affects the reaction [Streptozocin affects the expression of INSR protein] (PMID 17068109)
- eupafolin inhibits the reaction [[Streptozocin co-treated with Niacinamide] results in decreased expression of INSR protein] (PMID 37566541)
- Glyburide inhibits the reaction [Streptozocin results in decreased expression of INSR protein] (PMID 26286522)
- Melatonin inhibits the reaction [Streptozocin results in decreased expression of INSR protein] (PMID 19705549)
- Metformin promotes the reaction [[Dietary Fats co-treated with Streptozocin co-treated with Ovalbumin] results in decreased expression of INSR mRNA] (PMID 36547818)
- Metformin promotes the reaction [[Dietary Fats co-treated with Streptozocin co-treated with Ovalbumin] results in decreased expression of INSR protein] (PMID 36547818)
- Phycocyanin inhibits the reaction [Streptozocin results in decreased expression of INSR mRNA] (PMID 32805344)
- Plant Extracts inhibits the reaction [[Dietary Fats co-treated with Streptozocin] results in decreased expression of INSR mRNA] (PMID 29614383)
- Plant Extracts inhibits the reaction [[Dietary Fats co-treated with Streptozocin] results in decreased expression of INSR protein] (PMID 29614383)
- Progesterone affects the reaction [Streptozocin affects the expression of INSR protein] (PMID 17068109)
- Quercetin inhibits the reaction [[Streptozocin co-treated with Niacinamide] results in decreased expression of INSR protein] (PMID 37566541)
- Rivastigmine inhibits the reaction [Streptozocin results in decreased expression of INSR mRNA] (PMID 32805344)
- [Streptozocin co-treated with Niacinamide] results in decreased expression of INSR protein (PMID 37566541)
- Wortmannin inhibits the reaction [Phycocyanin inhibits the reaction [Streptozocin results in decreased expression of INSR mRNA]] (PMID 32805344)
- xanthoceraside inhibits the reaction [Streptozocin results in decreased expression of INSR protein] (PMID 23562514)
- Glyburide inhibits the reaction [Streptozocin results in increased expression of IRAK1 protein] (PMID 36504472)
- Tropisetron inhibits the reaction [Streptozocin results in increased expression of IRAK1 protein] (PMID 36504472)
- [Resveratrol co-treated with Streptozocin] results in increased expression of IRF1 mRNA (PMID 25905778)
- asiatic acid inhibits the reaction [Streptozocin results in decreased expression of IRS1 protein] (PMID 26286522)
- [Dietary Fats co-treated with Streptozocin] results in decreased expression of IRS1 protein (PMID 36169646)
- Glyburide inhibits the reaction [Streptozocin results in decreased expression of IRS1 protein] (PMID 26286522)
- myricetin inhibits the reaction [[Streptozocin co-treated with Cadmium] results in decreased expression of IRS1 protein] (PMID 24923654)
- nerolidol inhibits the reaction [[Dietary Fats co-treated with Streptozocin] results in decreased expression of IRS1 protein] (PMID 36169646)
- Phosphocreatine inhibits the reaction [Streptozocin results in decreased phosphorylation of IRS1 protein] (PMID 34455488)
- Phycocyanin inhibits the reaction [Streptozocin results in decreased expression of IRS1 mRNA] (PMID 32805344)
- Resveratrol inhibits the reaction [Streptozocin results in decreased expression of IRS1 mRNA] (PMID 26071184)
- Resveratrol inhibits the reaction [Streptozocin results in decreased expression of IRS1 protein] (PMID 26071184)
- Rivastigmine inhibits the reaction [Streptozocin results in decreased expression of IRS1 mRNA] (PMID 32805344)
- [Streptozocin co-treated with Cadmium] results in decreased expression of IRS1 protein (PMID 24923654)
- Wortmannin inhibits the reaction [Phycocyanin inhibits the reaction [Streptozocin results in decreased expression of IRS1 mRNA]] (PMID 32805344)
- asiatic acid inhibits the reaction [Streptozocin results in decreased expression of IRS2 protein] (PMID 26286522)
- eupafolin inhibits the reaction [[Streptozocin co-treated with Niacinamide] results in decreased expression of IRS2 protein] (PMID 37566541)
- Glyburide inhibits the reaction [Streptozocin results in decreased expression of IRS2 protein] (PMID 26286522, 33724628)
- myricetin inhibits the reaction [[Streptozocin co-treated with Cadmium] results in decreased expression of IRS2 protein] (PMID 24923654)
- myrtenal inhibits the reaction [Streptozocin results in decreased expression of IRS2 protein] (PMID 27417257)
- piperlongumine inhibits the reaction [Streptozocin results in decreased expression of IRS2 protein] (PMID 33724628)
- Quercetin inhibits the reaction [[Streptozocin co-treated with Niacinamide] results in decreased expression of IRS2 protein] (PMID 37566541)
- Resveratrol inhibits the reaction [Streptozocin results in decreased expression of IRS2 mRNA] (PMID 26071184)
- [Streptozocin co-treated with Cadmium] results in decreased expression of IRS2 protein (PMID 24923654)
- [Streptozocin co-treated with Niacinamide] results in decreased expression of IRS2 protein (PMID 37566541)
- KLK1 protein inhibits the reaction [Streptozocin results in increased expression of ITGAL protein] (PMID 16129698)
- [Resveratrol co-treated with Streptozocin] results in increased expression of ITGAL mRNA (PMID 25905778)
- Ibuprofen inhibits the reaction [Streptozocin results in increased expression of ITGAM mRNA] (PMID 24333387)
- Ibuprofen inhibits the reaction [Streptozocin results in increased expression of ITGAM protein] (PMID 24333387)
- KLK1 protein inhibits the reaction [Streptozocin results in increased expression of ITGAM protein] (PMID 16129698)
- Memantine inhibits the reaction [Streptozocin results in increased expression of ITGAM mRNA] (PMID 24333387)
- Memantine inhibits the reaction [Streptozocin results in increased expression of ITGAM protein] (PMID 24333387)
- KLK1 protein inhibits the reaction [Streptozocin results in increased expression of ITGB2 protein] (PMID 16129698)
- [Resveratrol co-treated with Streptozocin] results in increased expression of ITGB2 mRNA (PMID 25905778)
- 7-hydroxycoumarin inhibits the reaction [Streptozocin results in increased expression of JAK2 mRNA] (PMID 36650709)
- 7-hydroxycoumarin inhibits the reaction [Streptozocin results in increased expression of JAK2 protein] (PMID 36650709)
- dapagliflozin inhibits the reaction [[Dietary Fats co-treated with Streptozocin] results in decreased phosphorylation of JAK2 protein] (PMID 34391751)
- [Dietary Fats co-treated with Streptozocin] results in decreased phosphorylation of JAK2 protein (PMID 34391751)
- Resveratrol inhibits the reaction [Streptozocin results in increased expression of JUN protein] (PMID 26499206)
- Simvastatin inhibits the reaction [Streptozocin results in increased expression of KDR mRNA] (PMID 20821229)
- Simvastatin inhibits the reaction [Streptozocin results in increased phosphorylation of and results in increased expression of KDR protein] (PMID 20821229)
- Streptozocin results in increased phosphorylation of and results in increased expression of KDR protein (PMID 20821229)
- bisacurone inhibits the reaction [[Dietary Sugars co-treated with Dietary Fats co-treated with Streptozocin] results in increased expression of KEAP1 mRNA] (PMID 36510688)
- [Dietary Sugars co-treated with Dietary Fats co-treated with Streptozocin] results in increased expression of KEAP1 mRNA (PMID 36510688)
- diphenyldiselenide inhibits the reaction [Streptozocin results in increased expression of KEAP1 mRNA] (PMID 33639173)
- diphenyldiselenide inhibits the reaction [Streptozocin results in increased expression of KEAP1 protein] (PMID 33639173)
- Gliclazide inhibits the reaction [[Streptozocin co-treated with Niacinamide] results in increased expression of KEAP1 mRNA] (PMID 21439372)
- Gliclazide inhibits the reaction [[Streptozocin co-treated with Niacinamide] results in increased expression of KEAP1 protein] (PMID 21439372)
- Glyburide inhibits the reaction [[Dietary Sugars co-treated with Dietary Fats co-treated with Streptozocin] results in increased expression of KEAP1 mRNA] (PMID 36510688)
- Glyburide inhibits the reaction [Streptozocin results in decreased expression of KEAP1 mRNA] (PMID 30817903)
- isoquercitrin inhibits the reaction [Streptozocin results in decreased expression of KEAP1 mRNA] (PMID 30817903)
- Metformin inhibits the reaction [Streptozocin results in increased expression of KEAP1 mRNA] (PMID 33639173)
- Metformin inhibits the reaction [Streptozocin results in increased expression of KEAP1 protein] (PMID 33639173)
- Resveratrol inhibits the reaction [[Streptozocin co-treated with Niacinamide] results in increased expression of KEAP1 mRNA] (PMID 21439372)
- Resveratrol inhibits the reaction [[Streptozocin co-treated with Niacinamide] results in increased expression of KEAP1 protein] (PMID 21439372)
- rhapontin inhibits the reaction [Streptozocin results in increased expression of KEAP1 mRNA] (PMID 32662907)
- rhapontin inhibits the reaction [Streptozocin results in increased expression of KEAP1 protein] (PMID 32662907)
- [Streptozocin co-treated with Niacinamide] results in increased expression of KEAP1 mRNA (PMID 21439372)
- [Streptozocin co-treated with Niacinamide] results in increased expression of KEAP1 protein (PMID 21439372)
- Rosiglitazone inhibits the reaction [Streptozocin results in decreased expression of KL] (PMID 24136780)
- [Resveratrol co-treated with Streptozocin] results in increased expression of KLF4 mRNA (PMID 25905778)
- [Streptozocin co-treated with Niacinamide] promotes the reaction [Dronabinol results in increased expression of KLF4 mRNA] (PMID 31081965)
- KLK1 protein inhibits the reaction [Streptozocin results in increased expression of TNF protein] (PMID 16129698)
- KLK1 protein inhibits the reaction [Streptozocin results in increased expression of VCAM1 protein] (PMID 16129698)
- Streptozocin promotes the reaction [KNG1 protein modified form results in increased secretion of Dinoprostone] (PMID 20832942)
- Streptozocin promotes the reaction [KNG1 protein modified form results in increased secretion of TAC1 protein modified form] (PMID 20832942)
- [Resveratrol co-treated with Streptozocin] results in increased expression of KRT19 mRNA (PMID 25905778)
- [Resveratrol co-treated with Streptozocin] results in decreased expression of KYNU mRNA (PMID 25905778)
- [Carbamazepine affects the susceptibility to [Dietary Fats co-treated with Streptozocin]] which results in decreased expression of LAMP1 mRNA (PMID 35786680)
- [[Dietary Fats co-treated with Carbamazepine] affects the susceptibility to Streptozocin] which results in decreased expression of LAMP1 mRNA (PMID 35786680)
- [Dietary Fats co-treated with Streptozocin co-treated with Carbamazepine] results in decreased expression of LAMP1 mRNA (PMID 35786680)
- [[Streptozocin co-treated with Carbamazepine] affects the susceptibility to Dietary Fats] which results in decreased expression of LAMP1 mRNA (PMID 35786680)
- [Carbamazepine affects the susceptibility to [Dietary Fats co-treated with Streptozocin]] which results in decreased expression of LAMP2 mRNA (PMID 35786680)
- [[Dietary Fats co-treated with Carbamazepine] affects the susceptibility to Streptozocin] which results in decreased expression of LAMP2 mRNA (PMID 35786680)
- [Dietary Fats co-treated with Streptozocin co-treated with Carbamazepine] results in decreased expression of LAMP2 mRNA (PMID 35786680)
- [[Streptozocin co-treated with Carbamazepine] affects the susceptibility to Dietary Fats] which results in decreased expression of LAMP2 mRNA (PMID 35786680)
- [Resveratrol co-treated with Streptozocin] results in increased expression of LAPTM5 mRNA (PMID 25905778)
- Chlorogenic Acid results in decreased susceptibility to [[Streptozocin co-treated with Niacinamide] results in decreased activity of LCAT protein] (PMID 20696151)
- myricetin inhibits the reaction [[Streptozocin co-treated with Cadmium] results in decreased activity of LCAT protein] (PMID 25240712)
- [Streptozocin co-treated with Cadmium] results in decreased activity of LCAT protein (PMID 25240712)
- [Streptozocin co-treated with Niacinamide] results in decreased activity of LCAT protein (PMID 20696151)
- [tetrahydrocurcumin co-treated with Chlorogenic Acid] results in decreased susceptibility to [[Streptozocin co-treated with Niacinamide] results in decreased activity of LCAT protein] (PMID 20696151)
- tetrahydrocurcumin results in decreased susceptibility to [[Streptozocin co-treated with Niacinamide] results in decreased activity of LCAT protein] (PMID 20696151)
- dapagliflozin inhibits the reaction [[Streptozocin co-treated with Fructose] results in increased expression of LCN2 protein] (PMID 30551545)
- Metformin inhibits the reaction [[Streptozocin co-treated with Fructose] results in increased expression of LCN2 protein] (PMID 30551545)
- palmidrol analog inhibits the reaction [[Streptozocin co-treated with iomeprol] results in increased expression of LCN2 protein] (PMID 26474837)
